Curated chemical-gene interactions, Comparative Toxicogenomics Database
Organism: Macaca mulatta

Effects on cell and tissue processes:
- the compound results in decreased cellular metabolic process, in Hepatocytes, Cells, Cultured (PMID 34509578)

Compound: anthranilic acid (MeSH C031385)
